1-eicosanoyl-sn-glycero-3-phosphocholine (cpd40522) in ModelSEED biochemistry

formula C28H58NO7P, charge 0; SMILES CCCCCCCCCCCCCCCCCCCC(=O)OC[C@@H](O)COP(=O)([O-])OCC[N+](C)(C)C; InChIKey UATOAILWGVYRQS-HHHXNRCGSA-N

Synonyms: (2R)-2-hydroxy-3-(icosanoyloxy)propyl 2-(trimethylazaniumyl)ethyl phosphate; 1-Arachidonyl-glycero-3-phosphocholine; 1-arachidoyl-GPC; 1-arachidoyl-GPC (20:0); 1-arachidoyl-sn-glycero-3-phosphocholine; GPC(20:0); LPC(20:0); LPC(20:0/0:0)

ChEBI 74968

Consumed in:
- Arachidonyl-CoA + 1-eicosanoyl-sn-glycero-3-phosphocholine <=> CoA + 1-eicosanoyl-2-(5Z,8Z,11Z,14Z)-eicosatetraenoyl-sn-glycero-3-phosphocholine (rxn50662)
- Palmitoyl-CoA + 1-eicosanoyl-sn-glycero-3-phosphocholine <=> CoA + 1-eicosanoyl-2-hexadecanoyl-sn-glycero-3-phosphocholine (rxn50732)